Transcription factor: NR2F2 (nuclear receptor subfamily 2 group F member 2)
Species: Homo sapiens
Database: CollecTRI
Content: signed transcription factor to target gene interactions collected from curated and text-mined resources

Activated targets (11):
- CTNNB1 (catenin beta 1): ExTRI, NTNU curated; PMID 22292058
- CDKN1A (cyclin dependent kinase inhibitor 1A): ExTRI, GEREDB, NTNU curated; PMID 10772965
- PEA15 (proliferation and apoptosis adaptor protein 15): ExTRI, NTNU curated; PMID 18765665
- CCND1 (cyclin D1): ExTRI, GEREDB, NTNU curated; PMID 10772965
- PCK2 (phosphoenolpyruvate carboxykinase 2, mitochondrial): GEREDB; PMID 11399762, 14739255
- TBX5 (T-box transcription factor 5): Pavlidis2021; PMID 23725765
- HNF1A (HNF1 homeobox A): ExTRI, NTNU curated; PMID 10331424, 8622679, 9111350
- NRP2 (neuropilin 2): ExTRI, GEREDB, NTNU curated, Pavlidis2021; PMID 20364082, 22492355
- TFAP2A (transcription factor AP-2 alpha): ExTRI, GEREDB, NTNU curated, TRRUST; PMID 20195529
- CYP7A1 (cytochrome P450 family 7 subfamily A member 1): ExTRI, NTNU curated, TFactS; PMID 10403849, 10627496, 23458092, 9092518, 9799805
- NR3C1 (nuclear receptor subfamily 3 group C member 1): SIGNOR; PMID 14739255

Repressed targets (19):
- APOA1 (apolipoprotein A1): DoRothEA-A; PMID 9580705
- BGLAP (bone gamma-carboxyglutamate protein): ExTRI, NTNU curated; PMID 22493443
- FLT1 (fms related receptor tyrosine kinase 1): ExTRI, GEREDB; PMID 20978203
- HBB (hemoglobin subunit beta): NTNU curated; PMID 16943425, 17970752
- HBG1 (hemoglobin subunit gamma 1): ExTRI, GEREDB; PMID 11544252, 19401563
- HEY2 (hes related family bHLH transcription factor with YRPW motif 2): ExTRI, Pavlidis2021, TRRUST; PMID 23345397, 23725765, 23744056
- HNF4A (hepatocyte nuclear factor 4 alpha): ExTRI, TFactS; PMID 11981036, 18474611
- IRX4 (iroquois homeobox 4): Pavlidis2021; PMID 23725765
- MTTP (microsomal triglyceride transfer protein): ExTRI, GEREDB; PMID 12777384
- MYL2 (myosin light chain 2): Pavlidis2021; PMID 23725765
- OPN1SW (opsin 1, short wave sensitive): GEREDB; PMID 19812316
- OXT (oxytocin/neurophysin I prepropeptide): ExTRI, GEREDB, TFactS; PMID 8195142, 9343308, 9605516
- PCK1 (phosphoenolpyruvate carboxykinase 1): TFactS
- PKLR (pyruvate kinase L/R): ExTRI, GEREDB; PMID 10497199
- POU5F1 (POU class 5 homeobox 1): ExTRI, GEREDB, NTNU curated, TRRUST; PMID 23136034, 7823919, 8152920, 8289793
- PPARA (peroxisome proliferator activated receptor alpha): DoRothEA-A, GEREDB, HTRI, TRRUST; PMID 11981036
- PTGS2 (prostaglandin-endoperoxide synthase 2): ExTRI, NTNU curated; PMID 24423359
- REN (renin): ExTRI, NTNU curated; PMID 17455195, 22278040, 22645148
- VEGFA (vascular endothelial growth factor A): ExTRI, NTNU curated; PMID 20978203

Targets with no sign in the literature, counted as activated by default (50):
- WNT10B (Wnt family member 10B): ExTRI, GEREDB; PMID 19117548
- BMP2 (bone morphogenetic protein 2): ExTRI; PMID 22493443
- NPPA (natriuretic peptide A): ExTRI; PMID 11382775
- INS (insulin): ExTRI; PMID 15855320
- PGR (progesterone receptor): GEREDB; PMID 17047084
- EFNB2 (ephrin B2): ExTRI; PMID 22734039, 23744056
- PYGM (glycogen phosphorylase, muscle associated): ExTRI; PMID 15157742
- ALDH2 (aldehyde dehydrogenase 2 family member): ExTRI; PMID 10352676
- CETP (cholesteryl ester transfer protein): ExTRI; PMID 8530390
- CD44 (CD44 molecule (IN blood group)): ExTRI; PMID 10644740, 11682620, 12943729
- SLC2A4 (solute carrier family 2 member 4): ExTRI; PMID 21119012
- CDK2 (cyclin dependent kinase 2): ExTRI; PMID 10772965
- IGF1 (insulin like growth factor 1): ExTRI, GEREDB; PMID 19041640
- VEGFC (vascular endothelial growth factor C): ExTRI; PMID 19154418, 24122412
- EPO (erythropoietin): ExTRI; PMID 7891708
- HEY1 (hes related family bHLH transcription factor with YRPW motif 1): TRRUST; PMID 23345397
- SHH (sonic hedgehog signaling molecule): ExTRI; PMID 9280061
- HNF1B (HNF1 homeobox B): ExTRI; PMID 8622679
- APOC3 (apolipoprotein C3): ExTRI; PMID 1639815
- NTS (neurotensin): TRRUST; PMID 21030593
- LHB (luteinizing hormone subunit beta): ExTRI; PMID 20797425
- MYL7 (myosin light chain 7): ExTRI; PMID 23725765
- PPARG (peroxisome proliferator activated receptor gamma): GEREDB; PMID 11399762
- HSD3B2 (hydroxy-delta-5-steroid dehydrogenase, 3 beta- and steroid delta-isomerase 2): ExTRI; PMID 22615892
- CCNE1 (cyclin E1): ExTRI, NTNU curated; PMID 19210544
- NRP1 (neuropilin 1): ExTRI, GEREDB, NTNU curated, Pavlidis2021; PMID 18815287, 19144989, 22492355
- E2F1 (E2F transcription factor 1): TRRUST; PMID 22734039
- LIPC (lipase C, hepatic type): ExTRI, GEREDB; PMID 16603721
- FLT4 (fms related receptor tyrosine kinase 4): ExTRI; PMID 18815287
- APOB (apolipoprotein B): DoRothEA-A, ExTRI; PMID 1639815, 9580705
- EYA1 (EYA transcriptional coactivator and phosphatase 1): ExTRI; PMID 22669823
- MYOD1 (myogenic differentiation 1): GEREDB; PMID 7753622
- ANGPT1 (angiopoietin 1): GEREDB; PMID 20133706
- TERT (telomerase reverse transcriptase): ExTRI; PMID 15331176, 15506639
- GHR (growth hormone receptor): ExTRI; PMID 15171724, 15771728
- GTF2B (general transcription factor IIB): ExTRI; PMID 12972613
- ESR1 (estrogen receptor 1): ExTRI; PMID 9914518
- FGFR3 (fibroblast growth factor receptor 3): ExTRI; PMID 18815287
- DR1 (down-regulator of transcription 1): ExTRI; PMID 18474611
- LITAF (lipopolysaccharide induced TNF factor): ExTRI; PMID 14739255
- NR2F2 (nuclear receptor subfamily 2 group F member 2): ExTRI; PMID 11352663, 14739255, 17047084, 18474611, 20195529, 20978203, 22493443, 22606236, 23406903
- TNFAIP8 (TNF alpha induced protein 8): ExTRI; PMID 19112178
- CYP19A1 (cytochrome P450 family 19 subfamily A member 1): ExTRI; PMID 11973645
- MYL4 (myosin light chain 4): ExTRI, NTNU curated; PMID 23725765
- TNF (tumor necrosis factor): ExTRI; PMID 24423359
- MDM2 (MDM2 proto-oncogene): ExTRI; PMID 9858609
- APOA2 (apolipoprotein A2): ExTRI; PMID 1639815
- CYP3A4 (cytochrome P450 family 3 subfamily A member 4): ExTRI; PMID 15523048
- KDR (kinase insert domain receptor): ExTRI; PMID 19144989
- LHCGR (luteinizing hormone/choriogonadotropin receptor): ExTRI; PMID 12972613
